MNXR114269: S-adenosyl-L-methionine:3-hydroxy-5-methyl-1-naphthoate 3-O-methyltransferase

Reaction: S-adenosyl-L-homocysteine (MNXM1102167) + 3-methoxy-5-methyl-1-naphthoate (MNXM146352) + H(+) (MNXM1) = S-adenosyl-L-methionine (MNXM1363767) + 3-hydroxy-5-methyl-1-naphthoate (MNXM145739)
Mass and charge balanced.
EC numbers: 2.1.1.302 (3-hydroxy-5-methyl-1-naphthoate 3-O-methyltransferase)

The same reaction in each source database:
- KEGG R10962 (S-adenosyl-L-methionine:3-hydroxy-5-methyl-1-naphthoate 3-O-methyltransferase): S-Adenosyl-L-methionine + 3-Hydroxy-5-methyl-1-naphthoate <=> S-Adenosyl-L-homocysteine + 3-Methoxy-5-methyl-1-naphthoate
- MetaCyc RXN-15304: S-adenosyl-L-methionine + 3-hydroxy-5-methyl-1-naphthoate => S-adenosyl-L-homocysteine + 3-methoxy-5-methyl-1-naphthoate + H+
- Rhea 18577: 3-hydroxy-5-methyl-1-naphthoate + S-adenosyl-L-methionine = 3-methoxy-5-methyl-1-naphthoate + S-adenosyl-L-homocysteine + H(+)
- ModelSEED rxn44794: S-Adenosyl-L-methionine + 3-Hydroxy-5-methyl-1-naphthoate = S-Adenosyl-homocysteine + H+ + 3-methoxy-5-methyl-1-naphthoate
